Pathway figure: NFKB—An Important Player in Xenoestrogen Signaling in Immune Cells
Paper: NF-κB—An Important Player in Xenoestrogen Signaling in Immune Cells. Karolina Nowak, et al. Cells. 2021 Jul;10(7):1799. PMC8304139, F4
Text mining of the figure suggests these Homo sapiens genes: SEMA6A, IMPACT, CHUK, IKBKB, IKBKG, IKBKE, TBK1, RELA, SYT1, GORASP1, WNK1, NFKB1, PRRT2, PRKCA, PRKCB, PRKCD, PRKCE, PRKCG, PRKCH, PRKCI, PRKCQ, PRKCZ, PRKD3, MAPK3, MAPK1, MAPK11, MAPK12, MAPK13, MAPK14, MAPK8, MAPK9, MAPK10, CRK, AIMP2, GRAP2, AHSA1, POLDIP2, ESR2, IRF6, SOAT1, STAT1, STAT2, STAT3, STAT4, STAT6, STAT5A, STAT5B, JAK1, JAK2, JAK3, TYK2, AKT1, AKT2, AKT3, PIK3CA, PIK3CB, PIK3CD, PIK3CG, PIK3R3, PIK3R4, PIK3R5, PIK3R6, PIK3R1, PIK3R2

Caption: Model of xenoestrogens-induced modulation of NF-κB signaling in immune cells. Xenoestrogens may, directly and indirectly, impact on elements of the NF-κB pathway. Direct effect includes impact on IκB phosphorylation and degradation, NF-κB expression and translocation from cytoplasm to nucleus, as well as a change in transcriptional activity. Xenoestrogens activate numerous intracellular pathway, e.g., ERK1/2 MAPK, JNK MAPK, p38 MAPK, JAK/STAT, PI3K/Akt, PKC as well as ERs signaling, which inhibit NF-κB activation, decrease expression of IκB and NF-κB dimers, and NF-κB promoter activities. Abbreviations: ERK1/2 MAPK—1/2 extracellular signal-regulated kinases pathway; ERα/β—estrogen receptor α/β; IKK—IκB kinase; JAK/STAT—Janus kinases/signal transducer and activator of transcription protein family pathway; JNK MAPK—c-Jun N-terminal kinases pathway; NF-κB—nuclear factor κB; P—phosphorylation; p38 MAPK—p38 mitogen-activated protein kinases pathway; PI3K/Akt—phosphatidylinositol 3-kinase/protein kinase B pathway; PKC—protein kinase C; Ub—ubiquitination; ↑—increase; ↓—decrease; ↑↓—increase or decrease; ?—not tested; (+)—activation [,,,,,,,,,,,,,,].
